# KMT5C
Organism: Homo sapiens
Modification: methylation
Protein name: Histone-lysine N-methyltransferase KMT5C

Substrates and sites (the sources may list a subunit or partner of the modifying enzyme):
H4C14: Lys21 [SIGNOR; PMID 24396869]